Caption: The lac operon is composed of three genes controlled by the same promoter: lac Z, lac Y, and lac A. The lac pathway also involves the constitutively expressed repressor LacI. It represses the transcription from the lac promoter by attaching to the operator sequence lacO1. Inducers, such as IPTG, deactivate the repressor LacI and thus stimulate the synthesis of the gene products LacZ, LacY, and LacA. The rate of production of the three lac proteins is denoted by and it depends on the sequence of lac O1, on the presence of inducer inside the cell, and on the growth rate. All three lac genes are transcribed with the same rate, hence LacZ can be used as a reporter for the whole operon. LacY transports molecules such as IPTG inside the cell with a rate , which depends on the concentration of these molecules. One proton is transported with each substrate molecule . Growth (measured by the Malthusian fitness ) dilutes the internal molecules, thus lowering their concentrations. The strains used in this study differ by the lacO1 sequence and are grown in various IPTG concentrations.
Paper: Nonlinear Fitness Landscape of a Molecular Pathway. Lilia Perfeito, et al. PLoS Genet. 2011 Jul;7(7):e1002160. PMC3140986, F1
Pathway figure: Nonlinear Fitness Landscape of a Molecular Pathway
